Organism: Homo sapiens

Regulation collected from pathway and interaction resources:
1. AR (Androgen receptor) regulates transcription of [this gene product] [HTRIdb; PMID 20610535]
2. Binding partners, no direction known: ABL1 [DOMINO, SPIKE; PMID 17474147]; FYN [DOMINO, SPIKE; PMID 17474147]; NCK1 [DOMINO, SPIKE; PMID 17474147]; PIK3R1 [DOMINO, SPIKE; PMID 17474147]

Intercellular roles and location: intracellular, plasma membrane, receptor, transmembrane, transporter

Target: SLC24A1
Identifier: O60721
Protein name: Sodium/potassium/calcium exchanger 1